L-leucine biosynthesis in Lachnoclostridium phytofermentans (strain ATCC 700394 / DSM 18823 / ISDg) (Clostridium phytofermentans)

Class: Amino-acid biosynthesis

Sub-pathway: L-leucine from 3-methyl-2-oxobutanoate
Step 2 of 4: 3-isopropylmalate dehydratase large subunit, gene leuC (Cphy_3356), UniProt A9KT79, EC 4.2.1.33
  (2R,3S)-3-isopropylmalate = (2S)-2-isopropylmalate [RHEA:32287]
  Cofactors: [4Fe-4S] cluster
  Evidence for the pathway: by sequence model
Step 2 of 4: 3-isopropylmalate dehydratase small subunit, gene leuD (Cphy_3355), UniProt A9KT78, EC 4.2.1.33
  (2R,3S)-3-isopropylmalate = (2S)-2-isopropylmalate [RHEA:32287]
  Evidence for the pathway: by sequence model
